Reaction: UDP-3-N-[(3R)-3-hydroxyhexanoyl]-alpha-3-amino-3-deoxy-D-glucosamine + O-(S-3R-hydroxydodecanoylpantetheine-4'-phosphoryl)-L-serine residue = UDP-2-N-[(3R)-3-hydroxydodecanoyl]-3-N-[(3R)-3-hydroxyhexanoyl]-alpha-3-amino-3-deoxy-D-glucosamine + H(+) + a soluble [acyl-carrier protein]
Mass and charge balanced.
Compounds:
- UDP-3-N-[(3R)-3-hydroxyhexanoyl]-alpha-3-amino-3-deoxy-D-glucosamine (MNXM1132949; metacycM:CPD2B4Q-12), C31H55N4O17P2, charge -1, SMILES CCCCCCCCCCCCC[C@@H](O)CC(=O)N[C@@H]1[C@@H]([NH3+])[C@@H](OP(=O)([O-])OP(=O)([O-])OC[C@H]2O[C@@H](N3C=CC(=O)NC3=O)[C@H](O)[C@@H]2O)O[C@H](CO)[C@H]1O
- O-(S-3R-hydroxydodecanoylpantetheine-4'-phosphoryl)-L-serine residue (MNXM12844; chebi:78470), C26H47N3O10PS*2, charge -1, SMILES [*]N[C@@H](COP(=O)([O-])OCC(C)(C)[C@@H](O)C(=O)NCCC(=O)NCCSC(=O)C[C@H](O)CCCCCCCCC)C([*])=O
- UDP-2-N-[(3R)-3-hydroxydodecanoyl]-3-N-[(3R)-3-hydroxyhexanoyl]-alpha-3-amino-3-deoxy-D-glucosamine (MNXM1132950; metacycM:CPD2B4Q-13), C43H76N4O19P2, charge -2, SMILES CCCCCCCCCCCCC[C@@H](O)CC(=O)N[C@H]1[C@H](O)[C@@H](CO)O[C@H](OP(=O)([O-])OP(=O)([O-])OC[C@H]2O[C@@H](N3C=CC(=O)NC3=O)[C@H](O)[C@@H]2O)[C@@H]1NC(=O)C[C@H](O)CCCCCCCCC
- H(+) (MNXM1; mnx:PROTON), H, charge 1, SMILES [H+]
- a soluble [acyl-carrier protein] (MNXM740695; metacycM:ACP), C14H25N3O8PS*2, charge -1, SMILES [*]N[C@@H](COP(=O)([O-])OCC(C)(C)[C@@H](O)C(=O)NCCC(=O)NCCS)C([*])=O

The same reaction in each source database:
- MetaCyc: a (3R)-3-hydroxydodecanoyl-[acp] + UDP-3-N-[(3R)-3-hydroxyhexanoyl]-alpha-3-amino-3-deoxy-D-glucosamine => UDP-2-N-[(3R)-3-hydroxydodecanoyl]-3-N-[(3R)-3-hydroxyhexanoyl]-alpha-3-amino-3-deoxy-D-glucosamine + a soluble [acyl-carrier protein] + H+

Names: UDP-3-O-(3-hydroxymyristoyl)glucosamine N-acyltransferase
EC numbers: 2.3.1.191 (UDP-3-O-(3-hydroxymyristoyl)glucosamine N-acyltransferase)
Source identifiers: MetaCyc RXN2B4Q-50
MetaNetX MNXR193961
